A drug

Properties
Formula: C21H18F3N3O5
Exact mass: 449.1199
Mol weight: 449.38

Efficacy
Antiviral, HIV integrase inhibitor

Targets
HIV-1 integrase

Pathways of the targets
Viral genome structure (ko03230)
Viral replication (ko03240)
Viral life cycle - HIV-1 (ko03250)

Class
Antiviral
DG03107  Anti-HIV agent
DG03135  HIV integrase inhibitor

The drug described above: Bictegravir (USAN/INN)
KEGG drug D10909

Classification
Drug groups > Antiviral > DG03107  Anti-HIV agent > DG03135  HIV integrase inhibitor > DG02404  Bictegravir
Antimicrobials > Antivirals > Genome replication inhibitor > HIV integrase inhibitor

Comment
Treatment of HIV-1 infection
Chemical structure group: DG02404
Product (mixture): D11039<JP/US>

Cross-references
CAS: 1611493-60-7
PubChem: 342581766
PDB-CCD: KLQ[PDBj]
